Drug: Tarazepide (INN)
KEGG drug D02710

## Properties
  Formula: C28H24N4O2
  Exact mass: 448.1899
  Mol weight: 448.5158

## Efficacy
  Antispasmodic, Cholecystokinin receptor antagonist

## Targets
  CCKAR

## Pathways of the targets
  Neuroactive ligand-receptor interaction (hsa04080)
  Insulin secretion (hsa04911)
  Pancreatic secretion (hsa04972)

## Classification
  Target-based classification of drugs > G Protein-coupled receptors > Rhodopsin family > Cholecystokinin > CCKAR

## Cross-references
  CAS: 141374-81-4
  PubChem: 17396877
  ChEBI: 188716
  LigandBox: D02710
  NIKKAJI: J550.719G
